benzoyl-CoA degradation I (aerobic)

Source: MetaCyc pathway diagram

Identifier: PWY-1361

Processes:
1. O2 + benzoyl-CoA + NADPH + H+ => H2O + 2,3-epoxy-2,3-dihydrobenzoyl-CoA + NADP+
   catalysed by: benzoyl-CoA 2,3-epoxidase (BoxA, BoxB)
2. 2,3-epoxy-2,3-dihydrobenzoyl-CoA + 2 H2O => H+ + formate + cis-3,4-dehydroadipyl-CoA semialdehyde
   catalysed by: BoxC
3. cis-3,4-dehydroadipyl-CoA semialdehyde + NADP+ + H2O => cis-3,4-dehydroadipyl-CoA + NADPH + 2 H+
   catalysed by: BoxD
4. cis-3,4-dehydroadipyl-CoA => trans-2,3-dehydroadipyl-coA
5. H2O + trans-2,3-dehydroadipyl-coA <=> (3S)-hydroxyadipyl-CoA
   catalysed by: PaaF
6. (3S)-hydroxyadipyl-CoA + NAD+ <=> 3-oxoadipyl-CoA + NADH + H+
   catalysed by: PaaH
7. coenzyme A + 3-oxoadipyl-CoA => acetyl-CoA + succinyl-CoA
   catalysed by: PcaF; PaaJ; PcaF (inhibited by Cu2+, 5-chloro-4-oxopentanoate, 2-chloro-3-oxoadipate, 2-hydroxy-3-oxoadipate, hydrogen cyanide, Zn2+)
